Thermodynamics of the reactions of cyclohexa-1,5-diene-1-carboxyl-CoA (dienoyl-CoA) hydratase (EC 4.2.1.-), NIST TECRDB

cyclohexa-1,5-diene-1-carboxyl-CoA(aq) + H2O(l) = 6-hydroxycyclohex-1-ene-carboxyl-CoA(aq)
  Laempe D.; Eisenreich W.; Bacher A.; Fuchs G.; Eur. J. Biochem.; 255 618 (1998). Method: HPLC + radioactivity. Buffer: potassium phosphate (0.1 mol dm-3).
  - K' 1, T 310.15 K, pH 7.4, rating B
DL-3-hydroxybutanoyl-CoA(aq) = trans-but-2-enoyl-CoA(aq) + H2O(l)
  Cook L.; Prasad M.R.; Vieth R.; Cinti D.L.; Arch. Biochem. Biophys.; 236 26 (1985). Method: spectrophotometry and HPLC. Buffer: Tris (0.10 mol dm-3) + HCl.
  - K' 0.28, T 308.15 K, pH 7.4, rating C